Kcnab1 (MGI:MGI:109155)
Organism: Mus musculus
Type: Gene Ontology causal activity model

Annotated activities:
- Kcnab1 acts causally upstream of or within obsolete regulation of potassium ion transmembrane transporter activity [PMID 15662035]
- Kcnab1 acts causally upstream of or within learning or memory [PMID 14511342]
- Kcnab1 has protein binding; input Kcnd2; occurs in heart ventricle [PMID 15662035]
Other statements:
- Kcnab1 (part of voltage-gated potassium channel complex (part of heart ventricle)) [PMID 15662035]